NMT1 (Homo sapiens): relations recorded in PhosphoSitePlus

NMT1 has its phosphorylation controlled by FYN [PMID 11594778]; LYN [PMID 11594778].